Glycogen biosynthesis in Ruminiclostridium cellulolyticum (strain ATCC 35319 / DSM 5812 / JCM 6584 / H10) (Clostridium cellulolyticum)

Class: Glycan biosynthesis

Member: Glucose-1-phosphate adenylyltransferase, gene glgC (Ccel_3401), UniProt Q9L385, EC 2.7.7.27
  alpha-D-glucose 1-phosphate + ATP + H(+) = ADP-alpha-D-glucose + diphosphate [RHEA:12120]
  Function: Involved in the biosynthesis of ADP-glucose, a building block required for the elongation reactions to produce glycogen. Catalyzes the reaction between ATP and alpha-D-glucose 1-phosphate (G1P) to produce pyrophosphate and ADP-Glc.
  Evidence for the pathway: by sequence model
